Pathway figure: Scheme of the proposed mechanisms (A) The tumor microenvironment of the liver metastases mainly comprises of endothelial cells, macrophages, HSCs, activated HSCs and tumor cells
Paper: Tumor-Derived Exosome-Educated Hepatic Stellate Cells Regulate Lactate Metabolism of Hypoxic Colorectal Tumor Cells via the IL-6/STAT3 Pathway to Confer Drug Resistance. Feifei Li, et al. Onco Targets Ther. 2020;13:7851-7864. PMC7423356, Figure 7
Possible Homo sapiens genes, matched automatically to the figure's text: MAPK3, MAPK1, EIF2AK3, AKT2, AKT3, AKT1, IL6, STAT3, LDHB

Caption: Scheme of the proposed mechanisms (A) The tumor microenvironment of the liver metastases mainly comprises of endothelial cells, macrophages, HSCs, activated HSCs and tumor cells. The tumor cells around the blood vessels were oxygenous, while those farther away from the blood vessels were in a hypoxic state. (B) Normoxic tumor cells secreted exosomes that carried p-ERK and p-AKT, in order to convert HSCs into aHSCs. The p-ERK and p-AKT signaling pathways were activated to target p65 to increase the secretion of IL-6. The cultured supernatant of aHSCs enhanced the lactate metabolism of tumor cells by activating the IL-6/STAT3 pathway and upregulating MCT1 and LDHB to produce ATP to confer drug resistance.
